A KEGG ortholog group

Functional classification
- KEGG Orthology (KO) > Not Included in Pathway or Brite > Unclassified: metabolism > Enzymes with EC numbers
- Enzymes > 3. Hydrolases > 3.1  Acting on ester bonds > 3.1.1  Carboxylic-ester hydrolases > 3.1.1.107  this ortholog

Name of this ortholog: apo-salmochelin esterase
KEGG ortholog K23721
Symbol: iroE
EC: 3.1.1.107

Cross-references
- COG: COG2819

References
- Baumler AJ et al. IroN, a novel outer membrane siderophore receptor characteristic of Salmonella enterica. J Bacteriol 180:1446-53 (1998) PMID:9515912
- Lin H et al. In vitro characterization of salmochelin and enterobactin trilactone hydrolases IroD, IroE, and Fes. J Am Chem Soc 127:11075-84 (2005) doi:10.1021/ja0522027
